RHEA:62628: NADH-dependent peroxiredoxin

Enzyme classification: EC 1.11.1.26, NADH-dependent peroxiredoxin
Equation: a hydroperoxide + NADH + H(+) = an alcohol + NAD(+) + H2O
Left side:
- a hydroperoxide [peroxol]: CHEBI:35924; formula HO2R, charge 0; SMILES *OO
- NADH [NADH(2−)]: CHEBI:57945; formula C21H27N7O14P2, charge -2; SMILES NC(=O)C1=CN([C@@H]2O[C@H](COP(=O)([O-])OP(=O)([O-])OC[C@H]3O[C@@H](n4cnc5c(N)ncnc54)[C@H](O)[C@@H]3O)[C@@H](O)[C@H]2O)C=CC1
- H(+) [hydron]: CHEBI:15378; formula H, charge 1; SMILES [H+]
Right side:
- an alcohol [alcohol]: CHEBI:30879; formula HOR, charge 0; SMILES *O
- NAD(+) [NAD(1−)]: CHEBI:57540; formula C21H26N7O14P2, charge -1; SMILES NC(=O)c1ccc[n+]([C@@H]2O[C@H](COP(=O)([O-])OP(=O)([O-])OC[C@H]3O[C@@H](n4cnc5c(N)ncnc54)[C@H](O)[C@@H]3O)[C@@H](O)[C@H]2O)c1
- H2O [water]: CHEBI:15377; formula H2O, charge 0; SMILES O
Reaction SMILES (left to right): *OO.NC(=O)C1=CN([C@@H]2O[C@H](COP(=O)([O-])OP(=O)([O-])OC[C@H]3O[C@@H](N4C=NC5=C4N=CN=C5N)[C@H](O)[C@@H]3O)[C@@H](O)[C@H]2O)C=CC1.[H+]>>*O.NC(=O)C1=CC=C[N+]([C@@H]2O[C@H](COP(=O)([O-])OP(=O)([O-])OC[C@H]3O[C@@H](N4C=NC5=C4N=CN=C5N)[C@H](O)[C@@H]3O)[C@@H](O)[C@H]2O)=C1.[H]O[H]
Status: approved, chemically balanced.
Gene Ontology function: GO:0102039 NADH-dependent peroxiredoxin activity
Cross-references: EcoCyc R4-RXN; MetaCyc R4-RXN

Enzymes curated in Swiss-Prot (31 proteins, 31 organisms):
- Amphibacillus xylanus (strain ATCC 51415 / DSM 6626 / JCM 7361 / LMG 17667 / NBRC 15112 / Ep01): ahpC, Alkyl hydroperoxide reductase C (K0J4Q8; experimental; PMID:10960086)
- Escherichia coli (strain K12): ahpC, Alkyl hydroperoxide reductase C (P0AE08; experimental; PMID:11717276)
- Salmonella typhimurium (strain LT2 / SGSC1412 / ATCC 700720): ahpC, Alkyl hydroperoxide reductase C (P0A251; experimental; PMID:2643600)
- Acinetobacter calcoaceticus: ahpC, Alkyl hydroperoxide reductase C (P82954; by similarity)
- Bacillus subtilis (strain 168): ahpC, Alkyl hydroperoxide reductase C (P80239; by similarity)
- Buchnera aphidicola subsp. Acyrthosiphon pisum (strain APS) (Acyrthosiphon pisum symbiotic bacterium): BU182, Alkyl hydroperoxide reductase C (P57279; by similarity)
- Buchnera aphidicola subsp. Baizongia pistaciae (strain Bp): bbp_171, Alkyl hydroperoxide reductase C (Q89AS1; by similarity)
- Buchnera aphidicola subsp. Schizaphis graminum (strain Sg): BUsg_176, Alkyl hydroperoxide reductase C (Q8K9W0; by similarity)
- Delftia acidovorans (Pseudomonas acidovorans) (Comamonas acidovorans): ahpC, Alkyl hydroperoxide reductase C (P83117; by similarity)
- Escherichia coli O157:H7: ahpC, Alkyl hydroperoxide reductase C (P0AE10; by similarity)
- Escherichia coli O6:H1 (strain CFT073 / ATCC 700928 / UPEC): ahpC, Alkyl hydroperoxide reductase C (P0AE09; by similarity)
- Ferdinandcohnia aciditolerans (strain JCM 32973 / CCTCC AB 2017280 / YN-1) (Bacillus aciditolerans): Alkyl hydroperoxide reductase C (P26830; by similarity)
- Helicobacter pylori (strain ATCC 700392 / 26695) (Campylobacter pylori): ahpC, Alkyl hydroperoxide reductase C (P21762; by similarity)
- Helicobacter pylori (strain J99 / ATCC 700824) (Campylobacter pylori J99): ahpC, Alkyl hydroperoxide reductase C (P56876; by similarity)
- Pseudomonas aeruginosa (strain UCBPP-PA14): ahpC, Alkyl hydroperoxide reductase C (Q02UU0; by similarity)
- Rhodospirillum rubrum: ahpC, Alkyl hydroperoxide reductase C (P72314; by similarity)
- Salmonella typhi: ahpC, Alkyl hydroperoxide reductase C (P0A252; by similarity)
- Shigella flexneri: ahpC, Alkyl hydroperoxide reductase C (P0AE11; by similarity)
- Staphylococcus aureus (strain COL): ahpC, Alkyl hydroperoxide reductase C (Q5HIR5; by similarity)
- Staphylococcus aureus (strain MRSA252): ahpC, Alkyl hydroperoxide reductase C (Q6GJR7; by similarity)
- Staphylococcus aureus (strain MSSA476): ahpC, Alkyl hydroperoxide reductase C (Q6GC91; by similarity)
- Staphylococcus aureus (strain MW2): ahpC, Alkyl hydroperoxide reductase C (P0A0B6; by similarity)
- Staphylococcus aureus (strain Mu50 / ATCC 700699): ahpC, Alkyl hydroperoxide reductase C (P0A0B5; by similarity)
- Staphylococcus aureus (strain N315): ahpC, Alkyl hydroperoxide reductase C (P99074; by similarity)
- Staphylococcus aureus (strain NCTC 8325 / PS 47): ahpC, Alkyl hydroperoxide reductase C (P0A0B7; by similarity)
- Staphylococcus aureus (strain USA300): ahpC, Alkyl hydroperoxide reductase C (Q2FJN4; by similarity)
- Staphylococcus aureus (strain bovine RF122 / ET3-1): ahpC, Alkyl hydroperoxide reductase C (Q2YVK2; by similarity)
- Staphylococcus epidermidis (strain ATCC 12228 / FDA PCI 1200): ahpC, Alkyl hydroperoxide reductase C (Q8CMQ2; by similarity)
- Staphylococcus epidermidis (strain ATCC 35984 / DSM 28319 / BCRC 17069 / CCUG 31568 / BM 3577 / RP62A): ahpC, Alkyl hydroperoxide reductase C (Q5HRY1; by similarity)
- Staphylococcus haemolyticus (strain JCSC1435): ahpC, Alkyl hydroperoxide reductase C (Q4L376; by similarity)
- Staphylococcus saprophyticus subsp. saprophyticus (strain ATCC 15305 / DSM 20229 / NCIMB 8711 / NCTC 7292 / S-41): ahpC, Alkyl hydroperoxide reductase C (Q49UT8; by similarity)

Literature: PMID:25372677, PMID:12517450, PMID:26402142
